Wnt5a induces renal AQP2 expression by activating calcineurin signalling pathway
Wnt5a induces renal AQP2 expression by activating calcineurin signalling pathway. Fumiaki Ando, et al. Nat Commun. 2016;7:13636. PMC5133730, Figure 7

Wnt5a activates intracellular calcium in the presence of Fzd receptors. Calcium-binding protein calmodulin (CaM) and calmodulin-mimicking protein AA stimulate calcineurin. Calcineurin alters AQP2 phosphorylation at S261 and S269 leading to the apical membrane trafficking of AQP2. Additionally, calcineurin increases AQP2 mRNA expression. On the other hand, vasopressin (AVP) binding to V2R increases intracellular cAMP concentration and activates PKA. cAMP upregulates AQP2 mRNA expression, and PKA along with other basophilic kinases alters AQP2 phosphorylation at S256, S261, and S269. Wnt5a activates AQP2 by different mechanisms of the vasopressin signalling pathway. Slight inhibitory effects of H89 on Wnt5a were also observed (), suggesting the existence of crosstalk between Wnt5a signalling pathway and PKA.

Possible Homo sapiens genes, matched automatically to the figure's text: AQP2, WNT5A, AVP
